Ligand: CD200R1
Organism: Homo sapiens
Protein name: Cell surface glycoprotein CD200 receptor 1

Receptors in cell-cell communication lists:
- CD200 (OX-2 membrane glycoprotein): listed by ConnectomeDB2025, LIANA consensus, connectomeDB2020; most lists have ligand and receptor the other way round; plasma membrane ligand; PMID 12960329